PF4: innate immunity interactions
Curated in InnateDB. Organism: Homo sapiens.

- PF4 physically associates with CXCR3 (physical association; CXCR3 DNA). competition binding, endothelial cell, mammary gland, PMID 12782716